PTTG1 (pituitary tumor-transforming 1)
Signalling relations curated in SPIKE. Organism: Homo sapiens.

- Member of: Cdc20:phosph-APC/C:Securin complex (complex)
- Upstream: E2F1 activates (+) PTTG1 by transcription regulation [Zhou 2009, PMID 19837943]
- Upstream: KLF6 inhibits (-) PTTG1 by transcription regulation [Lee 2010, PMID 20116377]
- Upstream: CHEK2 activates (+) PTTG1 by phosphorylation. Stabilization against the APV-cdcd20 ubiqitination and the kater degradetion - Arnon [Gutierrez 2006, PMID 16647857]
- Upstream: CHEK1 activates (+) PTTG1 by phosphorylation. Stabilization against the APC-Cdcd20 ubiqitination and the later degradetion - Arnon [Gutierrez 2006, PMID 16647857]
- Upstream: APC/C-CDC20 inhibits (-) PTTG1 by ubiquitination [Castro 2005, PMID 15678131] [Gutierrez 2006, PMID 16647857]
- Downstream: PTTG1 inhibits (-) TP53 by physical interaction [Bernal 2002, PMID 12355087]
- Downstream: PTTG1 inhibits (-) ESPL1 [Castro 2005, PMID 15678131]
- Interacts with: Ku heterodimer (Ku-70-ku-80) (IP) [PMID 11238996]; XRCC6 (IP) [PMID 11238996, 16713569]; TP53 (IP) [PMID 12355087, 16713569]; ESPL1 (IP) [PMID 15880121]